Candidate Homo sapiens genes, from OCR of the figure and alias matching: TLR7, MYD88, IRAK1, TRAF3, TLR3, IRF7, DDX1, DHX36, DDX21, MAVS, TBK1, IRF3, DHX15, DHX33, DHX9, NLRP6, AKT3, PARP9

Caption: Host PRRs sense enteric RNA viruses to induce type I IFN signaling pathway. Invasion by enteric RNA viruses, including rotavirus, reovirus, norovirus, enterovirus and SARS-CoV-2, introduces RNA into the endosome or dsRNA in the cytoplasm. The host pattern recognition receptors (PRRs), including TLR3 and TLR7 in the endosome and DDX1/DDX21/DHX36 complex, RIG-I, MDA5, DHX9, DHX33, DHX15 and PARP9 in the cytoplasm, recognize the RNA molecules and trigger the activation of downstream cascades through their adaptors leading to the induction of type I IFN in innate immune cells of the intestinal tract. MyD88 Myeloid differentiation primary response 88, TRIF TIR-domain-containing adapter-inducing interferon-β, IRAK1/4 Interleukin 1 receptor-associated kinase 1 and 4, IKKα IκB kinase α, TRAF3/6 TNF receptor-associated factor 3 and 6, IRF7 Interferon regulatory factor 7, DDX1 DEAD-Box helicase 1, RIG-I Retinoic acid-inducible gene I, MDA5 Melanoma differentiation-associated protein 5, DHX15 DEAH-Box helicase 15, PARP9 Poly (ADP-ribose) polymerase 9, MAVS Mitochondrial antiviral-signaling protein, TBK1 TANK-binding kinase 1, NLRP6 the NACHT, LRR, and PYD domains-containing protein 6, PI3K p85 Phosphatidylinositol 3-kinase (PI3K) regulatory subunit p85, AKT3 AKT Serine/Threonine kinase 3
Paper: Mechanisms involved in controlling RNA virus-induced intestinal inflammation. Evan Zhang, et al. Cell Mol Life Sci. 2022;79(6):313. PMC9125963, F2
Pathway figure: Mechanisms involved in controlling RNA virus-induced intestinal inflammation
